Uncharacterized HTH-type transcriptional regulator RhmR (rhmR, b2248, UniProt P77732)

Organism: Escherichia coli K-12 MG1655
General function: transcription, DNA-templated

Gene Ontology
Function: DNA binding; negative regulation of transcription, DNA-templated; protein-DNA complex; sequence-specific DNA binding transcription factor activity; transcription, DNA-templated